A compound

Properties
* Formula: C14H26O11
* Exact mass: 370.1475
* Mol weight: 370.3496

Reactions
* S-Adenosyl-L-methionine + this compound <=> S-Adenosyl-L-homocysteine + 1,3,3'-Tri-O-methyl-4alpha-mannobiose (R12632, EC 2.1.1.365)

The compound described above: 3,3'-Di-O-methyl-4alpha-mannobiose
KEGG compound C22291
Also called: 3-O-Methyl-alpha-D-mannopyranosyl-(1->4)-3-O-methyl-alpha-D-mannopyranose
